Biosynthesis of puwainaphycin A, puwainaphycin B, puwainaphycin C, puwainaphycin D in Cylindrospermum alatosporum CCALA 988

Organism: Cylindrospermum alatosporum CCALA 988 (NCBI taxon 1382618)
Biosynthetic class: NRPS, Type I; PKS
Locus: KM078884.1
Annotation: completeness unknown, quality questionable.

Compounds
puwainaphycin A: C58H98N12O17, 1234.7173 Da; SMILES CCCCC(=O)CCCCCCCCC[C@H](C)[C@@H]1[C@H](C(=O)N[C@H](C(=O)N/C(=C/C)/C(=O)N[C@H](C(=O)N[C@H](C(=O)N[C@H](C(=O)NCC(=O)N[C@H](C(=O)N([C@H](C(=O)N2CCC[C@H]2C(=O)N1)CC(=O)N)C)[C@H](C)OC)CCC(=O)N)[C@H](C)O)[C@H](C)O)C(C)C)O; bioactivity: cytotoxic; database ids pubchem:72193951
puwainaphycin B: C59H100N12O16, 1232.7380 Da; SMILES CCCCC(=O)CCCCCCCCC[C@H](C)[C@@H]1[C@H](C(=O)N[C@H](C(=O)N/C(=C/C)/C(=O)N[C@H](C(=O)N[C@H](C(=O)N[C@H](C(=O)NCC(=O)N[C@H](C(=O)N([C@H](C(=O)N2CCC[C@H]2C(=O)N1)CC(=O)N)C)[C@H](C)OC)CCC(=O)N)C(C)C)[C@H](C)O)C(C)C)O; bioactivity: cytotoxic; database ids pubchem:72193952
puwainaphycin C: C56H95ClN12O16, 1226.6678 Da; SMILES CCC(Cl)CCCCCCCCCC(C)C1NC(=O)C2CCCN2C(=O)C(CC(N)=O)N(C)C(=O)C(NC(=O)CNC(=O)C(CCC(N)=O)NC(=O)C(NC(=O)C(NC(=O)\C(NC(=O)C(NC(=O)C1O)C(C)C)=C/C)C(C)O)C(C)O)C(C)OC; bioactivity: cytotoxic; database ids npatlas:NPA016353, pubchem:72193953
puwainaphycin D: C57H97ClN12O15, 1224.6885 Da; SMILES CCC(CCCCCCCCC[C@H](C)[C@@H]1[C@H](C(=O)N[C@H](C(=O)N/C(=C/C)/C(=O)N[C@H](C(=O)N[C@H](C(=O)N[C@H](C(=O)NCC(=O)N[C@H](C(=O)N([C@H](C(=O)N2CCC[C@H]2C(=O)N1)CC(=O)N)C)[C@H](C)OC)CCC(=O)N)C(C)C)[C@H](C)O)C(C)C)O)Cl; bioactivity: cytotoxic; database ids pubchem:72193954

Genes, in cluster order
orf1 (AIW82276.1; 659 aa, - strand): ORF1. predicted role: transport
puwA (AIW82277.1; 2870 aa, - strand): PuwA. predicted role: biosynthetic; domain order Condensation_LCL - AMP-binding - nMT - PCP - Condensation_LCL - AMP-binding - PCP - Thioesterase
orf2 (AIW82278.1; 1116 aa, - strand): ORF2
puwB (AIW82279.1; 2534 aa, + strand): PuwB. predicted role: biosynthetic; domain order PKS_KS(Hybrid-KS) - PKS_AT - PKS_DH2 - cMT - PKS_ER - PKS_KR - PKS_PP
puwC (AIW82280.1; 597 aa, + strand): PuwC. predicted role: biosynthetic, additional; domain order CAL_domain
puwD (AIW82281.1; 101 aa, + strand): PuwD. predicted role: biosynthetic, additional; domain order ACP
puwE (AIW82282.1; 3077 aa, + strand): PuwE. predicted role: biosynthetic; domain order PKS_KS(Hybrid-KS) - PKS_AT - PP-binding - Aminotran_3 - Condensation_LCL - AMP-binding - PCP
puwF (AIW82283.1; 2370 aa, + strand): PuwF. predicted role: biosynthetic; domain order Condensation_LCL - AMP-binding - PCP - Condensation_DCL - AMP-binding - PCP - Condensation_LCL
puwG (AIW82284.1; 3492 aa, + strand): PuwG. predicted role: biosynthetic; domain order AMP-binding - PCP - Condensation_DCL - AMP-binding - PCP - Condensation_LCL - AMP-binding - PCP - Epimerization - TIGR01720 - NRPS-COM_Cterm
puwH (AIW82285.1; 1102 aa, + strand): PuwH. predicted role: biosynthetic; domain order NRPS-COM_Nterm - Condensation_DCL - AMP-binding - PCP

Assembly line
Modules named Unk have no recorded position, so they may be out of order or listed twice.
Module Unk01 on puwA (NRPS type1): adenylation selecting asparagine
Module Unk02 on puwA (NRPS type1): adenylation selecting proline
Module Unk03 on puwE (NRPS type1): adenylation selecting valine
Module Unk04 on puwF (NRPS type1): adenylation selecting threonine
Module Unk05 on puwF (NRPS type1): adenylation selecting asparagine, glutamine
Module Unk06 on puwG (NRPS type1): adenylation selecting threonine
Module Unk07 on puwG (NRPS type1): adenylation selecting asparagine
Module Unk08 on puwG (NRPS type1): adenylation selecting alanine
Module Unk09 on puwH (NRPS type1): adenylation selecting threonine

References: PMID 25369527